Text mining of the figure suggests these Homo sapiens genes: GNAS, GNAL, GNAQ, GNA11, GNA14, GNA15, KDR, EPOR, ADORA2A, NTRK2, GRIN1, GRIN2A, GRIN2B, GRIN2C, GRIN2D, GRIN3A, GRIN3B, BDNF, BDNF-AS, PIK3CA, PIK3CB, PIK3CD, PIK3CG, PIK3R3, PIK3R4, PIK3R5, PIK3R6, PIK3R1, PIK3R2, MTG1, PRRT2, PRKCA, PRKCB, PRKCD, PRKCE, PRKCG, PRKCH, PRKCI, PRKCQ, PRKCZ, PRKD3, EIF2AK3

Caption: New model for phrenic LTF with multiple molecular pathways. The Gqpathway (blue arrows) proceeds as described in , but can also be activated by α1-adrenergic receptors (α1Rs). The Gspathway (green arrows) can be induced by the activation of adenosine type 2A receptors (A2AR) or 5-HT type 7 receptors (5-HT7R), which are coupled to Gs proteins. Gssignaling activates protein kinase A (PKA), which stimulates immature TrkB to modulate phospho-protein kinase B (pAkt). In other systems, this phosphorylates glutamatergic NMDARs and increases sensitivity to pre-synaptic glutamate release. Recently, additional pathways (dashed arrows) have been described wherein vascular endothelial growth factor receptor-2 (VEGFR-2) or erythropoietin receptor (EPOR) induce LTF via phosphoinositide 3-kinase (PI3K) and pAkt, and perhaps pERK.
Paper: Time Domains of the Hypoxic Ventilatory Response and Their Molecular Basis. Matthew E. Pamenter, et al. Compr Physiol. ;6(3):1345-1385. PMC4934681, F14
Pathway figure: New model for phrenic LTF with multiple molecular pathways
